Regulon: NagR regulon
Species: Chloroflexus sp. Y-400-fl
Database: RegPrecise 3
Biological process: N-acetylglucosamine utilization
Effector: N-acetylglucosamine
Regulator family: ROK
Regulator locus tag: Chy400_1208
Regulog: NagR - Chloroflexia
Regulator type: Transcription factor
Size: 9 genes in 1 operons
Method: comparative genomics reconstruction; positions are relative to the first gene's start codon

Regulated operons:
Operon nagR-age-Chy400_1210-chiE-chiF-chiG-Chy400_1214-hex2-nagB
  Site: TTGTTAGTTCATTGGACTATCTA at -39 (score 6.8)
  nagR (Chy400_1208): Predicted N-acetyl-glucosamine repressor, ROK family
  age (Chy400_1209): N-acylglucosamine 2-epimerase (EC 5.1.3.8)
  Chy400_1210: hypothetical protein
  chiE (Chy400_1211): Predicted chitobiose ABC transport system, sugar-binding protein (Thermotoga-like)
  chiF (Chy400_1212): Predicted chitobiose ABC transport system, permease protein 1 (Thermotoga-like)
  chiG (Chy400_1213): Predicted chitobiose ABC transport system, permease protein 2 (Thermotoga-like)
  Chy400_1214: glycoside hydrolase family 38
  hex2 (Chy400_1215): Beta-hexosaminidase
  nagB (Chy400_1216): Glucosamine-6-phosphate deaminase [isomerizing], alternative (EC 3.5.99.6)
